Eplerenone
Mus musculus, Comparative Toxicogenomics Database, MeSH D000077545

Interactions in context:
- Eplerenone inhibits the reaction [AGT protein results in increased phosphorylation of OSR1 protein] (PMID 20175999)
- Eplerenone inhibits the reaction [AGT protein results in increased phosphorylation of SLC12A3 protein] (PMID 20175999)
- [Eplerenone co-treated with Sodium Chloride, Dietary] results in decreased phosphorylation of OXSR1 protein (PMID 22949526)
- [Eplerenone co-treated with Sodium Chloride, Dietary] results in decreased phosphorylation of SLC12A3 protein (PMID 22949526)
- [Eplerenone co-treated with Sodium Chloride, Dietary] results in decreased phosphorylation of STK39 protein (PMID 22949526)
